Pcdhb8
Organism: Mus musculus
Protein name: Protocadherin beta-8

Ligands in cell-cell communication lists:
Pcdhb8 (Protocadherin beta-8): listed by CellChatDB v2, ConnectomeDB2025; PCDH signalling; cell-cell contact; PMID 35253643, 32694982, 25171406
Pcdhb10: listed by CellChatDB v2; PCDH signalling; cell-cell contact; PMID 35253643, 32694982
Pcdhb11: listed by CellChatDB v2; PCDH signalling; cell-cell contact; PMID 35253643, 32694982
Pcdhb12: listed by CellChatDB v2; PCDH signalling; cell-cell contact; PMID 35253643, 32694982
Pcdhb4: listed by CellChatDB v2; PCDH signalling; cell-cell contact; PMID 35253643, 32694982